kiss1 (ZFIN:ZDB-GENE-080128-1)
GO-CAM causal activity model. Organism: Danio rerio.

Annotated activities:
- kiss1 has G protein-coupled receptor binding [direct assay: PMID 18509165]
- kiss1 acts causally upstream of or within neuronal action potential [direct assay: PMID 28534042]
- kiss1 acts causally upstream of or within regulation of fear response [direct assay: PMID 25818845]